Others in Helicobacter pylori 26695
Subsystem of iIT341, a genome-scale metabolic model of Helicobacter pylori 26695. It holds 36 reactions and 24 genes.

reaction | equation | compartment | EC | gene rule | PMID
S-adenosylhomocysteine nucleosidase | S-Adenosyl-L-homocysteine + H2O → Adenine + S-Ribosyl-L-homocysteine | cytosol | 3.2.2.9 | HP0089 | -
S-ribosylhomocysteine cleavage enzyme | S-Ribosyl-L-homocysteine → 4,5-dihydroxy-2,3-pentanedione + L-Homocysteine | cytosol | 4.4.1.21 | HP0105 | -
4,5-dihydroxy-2,3-pentanedione cyclization (spontaneous) | 4,5-dihydroxy-2,3-pentanedione → H2O + 4-hydroxy-5-methyl-3(2H)-furanone | cytosol | - | - | -
Alcohol dehydrogenase (ethanol, NADP) | Ethanol + NADP+ ⇌ Acetaldehyde + H+ + NADPH | cytosol | 1.1.1.71, 1.1.1.21, 1.1.1.2, 1.1.1.1, 1.1.1.184 | HP1104 | -
Amidase | H2O + 2 Phenylacetamide → Ammonium + Phenylacetic acid | cytosol | 3.5.1.11, 3.5.1.4 | amiE | -
Amidase | Acetamide + H2O → Acetate + Ammonium | cytosol | 3.5.1.4 | amiE | -
Acetate kinase | Acetate + ATP ⇌ Acetyl phosphate + ADP | cytosol | 2.7.2.15, 2.7.2.1 | HP0903 | -
Phosphotransacetylase | Acetyl-CoA + Phosphate ⇌ Acetyl phosphate + CoA | cytosol | 2.3.1.8 | HP0905 | -
Acetyl-CoA synthetase | Acetate + ATP + CoA → Acetyl-CoA + AMP + Diphosphate | cytosol | 6.2.1.1 | HP1045 | -
Acetyl-CoA C-acetyltransferase | 2 Acetyl-CoA ⇌ Acetoacetyl-CoA + CoA | cytosol | 2.3.1.9 | HP0690 | -
R311-RXN | Acrylamide + H2O → Acrylic acid + Ammonium | cytosol | 3.5.1.4 | amiE | -
Dimethylallyltranstransferase | Dimethylallyl diphosphate + Isopentenyl diphosphate → Geranyl diphosphate + Diphosphate | cytosol | 2.5.1.1 | HP0929 | -
Geranyltranstransferase | Geranyl diphosphate + Isopentenyl diphosphate → Farnesyl diphosphate + Diphosphate | cytosol | 2.5.1.10 | HP0929 | -
Octaprenyl pyrophosphate synthase | Farnesyl diphosphate + 5 Isopentenyl diphosphate → All-trans-Octaprenyl diphosphate + 5 Diphosphate | cytosol | 2.5.1.90 | HP0240 | -
Undecaprenyl diphosphate synthase | Farnesyl diphosphate + 8 Isopentenyl diphosphate → 8 Diphosphate + Undecaprenyl diphosphate | cytosol | 2.5.1.31 | HP1221 | -
D Fructose 1 phosphate D glyceraldehyde 3 phosphate lyase | D-Fructose 1-phosphate ⇌ Dihydroxyacetone phosphate + D-Glyceraldehyde | cytosol | 4.1.2.13 | HP0176 | -
Glycolaldehyde dehydrogenase | Glycolaldehyde + H2O + NAD+ ⇌ Glycolate + 2 H+ + NADH | cytosol | 1.2.1.21 | - | -
Glycolate oxidase | Glycolate + O2 → Glyoxylate + Hydrogen peroxide | cytosol | 1.1.3.15 | HP0509 | -
FORAMD | Formamide + H2O → Formate + Ammonium | cytosol | 3.5.1.49 | amiF | -
Glutamate racemase | D-Glutamate ⇌ L-Glutamate | cytosol | 5.1.1.3 | HP0549 | -
UTP-glucose-1-phosphate uridylyltransferase (irreversible) | D-Glucose 1-phosphate + H+ + UTP ⇌ Diphosphate + UDPglucose | cytosol | 2.7.7.9, 2.7.7.64 | HP0646 | -
G glutamyltransferase | L-Alanine + Reduced glutathione → Cys Gly + 5 L Glutamyl L alanine | cytosol | 2.3.2.2 | HP1118 | -
Lactate racemase | L-Lactate ⇌ D-Lactate | cytosol | 5.1.2.1 | - | -
Carboxylic acid dissociation | CO2 + H2O ⇌ Carbonic acid | cytosol | - | - | -
Carboxylic acid dissociation | H+ + Bicarbonate ⇌ Carbonic acid | cytosol | - | - | -
HCO3 equilibration reaction | CO2 + H2O ⇌ H+ + Bicarbonate | cytosol | 4.2.1.1 | HP0004 or HP1186 | -
5-Methylthio-5-deoxy-D-ribulose 1-phosphate dehydratase | 5-Methylthio-5-deoxy-D-ribulose 1-phosphate ⇌ 2,3-diketo-5-methylthio-1-phosphopentane + H2O | cytosol | 4.2.1.109 | - | -
Malic enzyme (NAD) | L-Malate + NAD+ ⇌ CO2 + NADH + Pyruvate | cytosol | 1.1.1.38, 1.1.1.39 | - | -
Pyruvate decarboxylase | H+ + Pyruvate → Acetaldehyde + CO2 | cytosol | 4.1.1.1 | - | -
Phosphoglucomutase | D-Glucose 1-phosphate ⇌ D-Glucose 6-phosphate | cytosol | 5.4.2.2, 5.4.2.8, 5.4.2.5 | - | -
Inorganic diphosphatase | H2O + Diphosphate → H+ + 2 Phosphate | cytosol | 3.6.1.1 | HP0620 | -
Sulfate adenyltransferase | ATP + GTP + H2O + Sulfate → Adenosine 5'-phosphosulfate + GDP + Phosphate + Diphosphate | cytosol | 2.7.7.4 | - | -
Adenylyl-sulfate kinase | Adenosine 5'-phosphosulfate + ATP → ADP + H+ + 3'-Phosphoadenylyl sulfate | cytosol | 2.7.1.25 | - | -
Phosphoadenylyl-sulfate reductase (thioredoxin) | 3'-Phosphoadenylyl sulfate + Reduced thioredoxin → 2 H+ + Adenosine 3',5'-bisphosphate + Sulfite + Oxidized thioredoxin | cytosol | 1.8.4.8 | - | -
Sulfite reductase (NADPH2) | 5 H+ + 3 NADPH + Sulfite ⇌ 3 H2O + Hydrogen sulfide + 3 NADP+ | cytosol | 1.8.1.2 | - | -
Thioredoxin reductase (NADPH) | H+ + NADPH + Oxidized thioredoxin → NADP+ + Reduced thioredoxin | cytosol | 1.8.1.9, 1.6.4.5 | (HP0824 and HP1458) and (HP0825 and HP1164) | -